MNXR174883: ATP phosphohydrolase (disaccharide-importing)

Reaction: H(+) (MNXM1) [side 1] + ADP (MNXM40333) [side 1] + (2R,3R,4S,5S,6R)-6-[[(2S,3R,4S,5R,6R)-3,4,5-Trihydroxy-6-[[(2S,3R,4S,5R,6R)-3,4,5-trihydroxy-6-(hydroxymethyl)oxan-2-yl]oxymethyl]oxan-2-yl]oxymethyl]oxane-2,3,4,5-tetrol (MNXM41030) [side 1] + phosphate (MNXM9) [side 1] = ATP (MNXM3) [side 1] + (2R,3R,4S,5S,6R)-6-[[(2S,3R,4S,5R,6R)-3,4,5-Trihydroxy-6-[[(2S,3R,4S,5R,6R)-3,4,5-trihydroxy-6-(hydroxymethyl)oxan-2-yl]oxymethyl]oxan-2-yl]oxymethyl]oxane-2,3,4,5-tetrol (MNXM41030) [side 2] + H2O (WATER) [side 1]
Mass and charge balanced. Transport between compartments.
Compounds:
- H(+) (MNXM1; mnx:PROTON), H, charge 1, SMILES [H+]
- ADP (MNXM40333; chebi:456216), C10H12N5O10P2, charge -3, SMILES NC1=NC=NC2=C1N=CN2[C@@H]1O[C@H](COP(=O)([O-])OP(=O)([O-])[O-])[C@@H](O)[C@H]1O
- (2R,3R,4S,5S,6R)-6-[[(2S,3R,4S,5R,6R)-3,4,5-Trihydroxy-6-[[(2S,3R,4S,5R,6R)-3,4,5-trihydroxy-6-(hydroxymethyl)oxan-2-yl]oxymethyl]oxan-2-yl]oxymethyl]oxane-2,3,4,5-tetrol (MNXM41030; chebi:155215), C18H32O16, charge 0, SMILES OC[C@H]1O[C@H](OC[C@H]2O[C@H](OC[C@H]3O[C@@H](O)[C@H](O)[C@@H](O)[C@@H]3O)[C@H](O)[C@@H](O)[C@H]2O)[C@H](O)[C@@H](O)[C@H]1O
- phosphate (MNXM9; chebi:43474), HO4P, charge -2, SMILES [H]OP(=O)([O-])[O-]
- ATP (MNXM3; chebi:30616), C10H12N5O13P3, charge -4, SMILES NC1=NC=NC2=C1N=CN2[C@@H]1O[C@H](COP(=O)([O-])OP(=O)([O-])OP(=O)([O-])[O-])[C@@H](O)[C@H]1O
- H2O (WATER; mnx:WATER), H2O, charge 0, SMILES [H]O[H]
EC numbers: 3.6.3.18 (Transferred entry: 7.5.2.2)

The same reaction in each source database:
- ModelSEED rxn18564 (ATP phosphohydrolase (disaccharide-importing); 3.6.3.18-RXN.ce.metaexp.CPD-8249_CPD-8249; oligosaccharide-transporting ATPase): H2O [inside] + ATP [inside] + Manninotriose [outside] = ADP [inside] + Phosphate [inside] + H+ [inside] + Manninotriose [inside]
